Amino Acids
Danio rerio, Comparative Toxicogenomics Database, MeSH D000596

Effects on cell and tissue processes:
- [Acrylamide results in increased neurotransmitter metabolic process] which results in increased abundance of Amino Acids, in Brain (PMID 29784925)
